Regulon: PhoB regulon
Organism: Desulfovibrio desulfuricans subsp. desulfuricans str. ATCC 27774
Source: RegPrecise 3
Regulator type: Transcription factor
Regulation mode: activator
Size: 8 genes in 2 operons
Method: comparative genomics reconstruction; positions are relative to the first gene's start codon
Biological process: Phosphate metabolism
Effector: Inorganic phosphate
Regulator family: OmpR
Regulator locus tag: Ddes_0567
Regulog: PhoB - Desulfovibrionales

Regulated operons:
Operon pstS-pstC-2-pstA-2
  Site: CCGTCATCATTCTGTAAC at -99 (score 5)
  pstS (Ddes_0566): Phosphate ABC transporter, periplasmic phosphate-binding protein PstS (TC 3.A.1.7.1)
  pstC-2 (Ddes_0565): Phosphate transport system permease protein PstC (TC 3.A.1.7.1)
  pstA-2 (Ddes_0564): Phosphate transport system permease protein PstA (TC 3.A.1.7.1)
Operon phoB-Ddes_0568-pstB-1-Ddes_0570-Ddes_0571
  Site: ATGTCACGAAATTGTAAC at -82 (score 5.2)
  phoB (Ddes_0567): phosphate regulon transcriptional regulator PhoB
  Ddes_0568: histidine kinase
  pstB-1 (Ddes_0569): Phosphate transport ATP-binding protein PstB (TC 3.A.1.7.1)
  Ddes_0570: Phosphate transport system regulatory protein PhoU
  Ddes_0571: protein of unknown function UPF0153
